Relations of Homo sapiens WDR97 in Comparative Toxicogenomics Database, through Pathway Commons

WDR97 is affected by Arsenic [PMID 25304211]; aflatoxin B1 [PMID 30157460]; aristolochic acid A [PMID 33212167]; benzo[a]pyrene [PMID 27901495]; cadmium atom [PMID 35301059]; ozone [PMID 35430440]; polychlorobiphenyl [PMID 21334430]; valproic acid [PMID 29154799].